TRA2B: pathway-derived functional interactions
Reactome functional interaction network. Organism: Homo sapiens.

- TRA2B acts on [catalysis, same complex, shared input] ACIN1, AQR, BCAS2, BUD13, BUD31, C9ORF78, CACTIN, CASC3, CCAR1, CCDC12, CDC40, CDC5L, CHERP, CRNKL1, CTNNBL1, CWC15, CWC22, CWC25, CWC27, DDX41, DDX42, DDX46, DHX16, DHX35, DHX38, DHX8, DNAJC8, EIF4A3, FAM32A, FAM50A, GPATCH1, GPKOW, HSPA8, ISY1, LENG1, MAGOH, MAGOHB, MFAP1, NKAP, NSRP1, PHF5A, PLRG1, PNN, PPIE, PPIG, PPIL1, PPIL2, PPIL3, PPIL4, PPP1R8, PPWD1, PRCC, PRKRIP1, PRPF18, PRPF19, PRPF38A, PUF60, RBM17, RBM22, RBM5, RBM8A, RBMX2, RNF113A, RNPS1, SAP18, SDE2, SF3A1, SF3A2, SF3A3, SF3B1, SF3B2, SF3B3, SF3B4, SF3B5, SF3B6, SLU7, SMNDC1, SNIP1, SNRPA1, SNRPB2, SNRPN, SNW1, STEEP1, SYF2, TCERG1, U2SURP, UBL5, UPF3B, WBP4, WDR70, XAB2, YJU2, ZMAT2, ZNF830.
- TRA2B acts on [catalysis, shared input] CWF19L2, GCFC2, TFIP11.
- TRA2B acts on and is acted on by [catalysis, same complex, shared input] DHX15, PQBP1, SNRPB, SNRPD1, SNRPD2, SNRPD3, SNRPE, SNRPF, SNRPG, WBP11.
- TRA2B is acted on by [expression control] HSF1.
- TRA2B is functionally linked, without direction, to [same complex, shared input] ALYREF, DDX23, DDX39B, DDX5, DHX9, EFTUD2, GTF2F1, GTF2F2, HTATSF1, IK, LSM2, LSM3, LSM4, LSM5, LSM6, LSM7, LSM8, LUC7L3, MTREX, NCBP1, NCBP2, POLR2A, POLR2B, POLR2C, POLR2D, POLR2E, POLR2F, POLR2G, POLR2H, POLR2I, POLR2J, POLR2K, POLR2L, PPIH, PRP4K, PRPF3, PRPF31, PRPF4, PRPF40A, PRPF6, PRPF8, RBM25, RBM39, RBM42, RBM7, SART1, SF1, SMU1, SNRNP200, SNRNP27, SNRNP40, SNRNP70, SNRPA, SNRPC, SNU13, SRRM1, SRRM2, SRRT, SUGP1, TXNL4A, U2AF1, U2AF1L4, U2AF2, USP39.